MNXR167959: reaction in the MetaNetX namespace

Reaction: propanoate + 1-hexadecanoyl-sn-glycero-3-phosphocholine + H(+) = 1-hexadecanoyl-2-propionyl-sn-glycero-3-phosphocholine + H2O
Mass and charge balanced.
Compounds:
- propanoate (MNXM1094052; chebi:17272), C3H5O2, charge -1, SMILES CCC(=O)[O-]
- 1-hexadecanoyl-sn-glycero-3-phosphocholine (MNXM1107742; chebi:72998), C24H50NO7P, charge 0, SMILES CCCCCCCCCCCCCCCC(=O)OC[C@@H](O)COP(=O)([O-])OCC[N+](C)(C)C
- H(+) (MNXM1; mnx:PROTON), H, charge 1, SMILES [H+]
- 1-hexadecanoyl-2-propionyl-sn-glycero-3-phosphocholine (MNXM69352; chebi:77831), C27H54NO8P, charge 0, SMILES CCCCCCCCCCCCCCCC(=O)OC[C@H](COP(=O)([O-])OCC[N+](C)(C)C)OC(=O)CC
- H2O (WATER; mnx:WATER), H2O, charge 0, SMILES [H]O[H]

The same reaction in each source database:
- Rhea 41191: 1-hexadecanoyl-2-propionyl-sn-glycero-3-phosphocholine + H2O = propanoate + 1-hexadecanoyl-sn-glycero-3-phosphocholine + H(+)
